levodopa methyl ester
Callithrix jacchus, Comparative Toxicogenomics Database, MeSH C035420

Interactions in context:
- [levodopa methyl ester co-treated with 1-Methyl-4-phenyl-1,2,3,6-tetrahydropyridine] results in increased expression of LRRK2 mRNA (PMID 17614947)
